the visual cycle I (vertebrates) (MetaCyc pathway)

13 reactions in ModelSEED biochemistry, ordered through shared intermediates.

1. NADP + Retinol <=> NADPH + H+ + Retinal
  retinol: NADP+ oxidoreductase, rxn11890; EC 1.1.1.-, 1.1.1.300; dG'0 3.9 +/- 0.5 kcal/mol (eQuilibrator)
2. Retinol + Retinol-Binding-Proteins <=> RPB-Retinol
  RXN-12549.c, rxn22991
3. Lecithin + CRPB-all-trans-Retinol <=> 2-Acylglycero-Phosphocholines + All-trans-Retinyl-Esters + Cellular-Retinol-Binding-Proteins
  retinyl ester synthase, rxn17456; EC 2.3.1.135
4. Retinol + Cellular-Retinol-Binding-Proteins <=> CRPB-all-trans-Retinol
  RXN-12548.c, rxn22990
5. Aporhodopsins + Retinal-IRBPs <=> H2O + IRBPs + Rhodopsins
  RXN-12546.c, rxn22989
6. hn + Rhodopsins <=> Metarhodopsins-II
  RXN-12552.c, rxn22994
7. H2O + Metarhodopsins-II <=> Retinal + Aporhodopsins
  RXN-12553.c, rxn22995
8. H2O + All-trans-Retinyl-Esters <=> 11-cis-Retinol + Fatty-Acids
  retinol isomerase (ambiguous), rxn22992; EC 3.1.1.64
9. 11-cis-Retinol + Retinaldehyde-binding-proteins <=> 11C-Retinol-RALBPs
  RXN-12555.c, rxn22998
10. NAD + 11C-Retinol-RALBPs <=> NADH + H+ + 11C-Retinal-RALBPs
  RDH5 (gene name), rxn22993; EC 1.1.1.315
11. 11C-Retinal-RALBPs <=> 11-cis-Retinal + Retinaldehyde-binding-proteins
  RXN-12556.c, rxn22999
12. 11-cis-Retinal + IRBPs <=> Retinal-IRBPs
  interphotoreceptor retinoid-binding protein, rxn23015
13. 11-cis-Retinal + IRBPs <=> (nothing)
  unnamed reaction, rxn46142

Classes: Visual Cycles; Vitamin A Biosynthesis; Vitamin Biosynthesis; Cofactor, Prosthetic Group, Electron Carrier, and Vitamin Biosynthesis